Riboflavin metabolism in an organism that the file does not name
Subsystem of OptFlux repository model iJK849, a genome-scale metabolic model of an organism that the file does not name. It holds 12 reactions.

reaction | equation | compartment | EC | gene rule | PMID
DHBP | ru5p => form + 3 Aminopropanal C3H8NO | cytosol | - | - | -
RIB | aru + 3 Aminopropanal C3H8NO => 2 H2O + Phosphate + dlum | cytosol | - | - | -
RS | 2 dlum => rbv + aru | cytosol | - | - | -
RFK: riboflavin kinase | rbv + ATP C10H12N5O13P3 => ADP C10H12N5O10P2 + FMN C17H19N4O9P + H+ | cytosol | - | - | -
APH | FMN C17H19N4O9P + H2O => rbv + Phosphate | cytosol | - | - | -
FADS: FAD synthetase | FMN C17H19N4O9P + ATP C10H12N5O13P3 <=> Diphosphate + Flavin adenine dinucleotide oxidized | cytosol | - | - | -
GTPC | GTP C10H12N5O14P3 + 3 H2O => form + Diphosphate + drpp | cytosol | - | - | -
RIBD1 | drpp + H2O => armp + Ammonia | cytosol | - | - | -
RIBD2 | armp + Nicotinamide adenine dinucleotide phosphate - reduced + H+ => amu + Nicotinamide adenine dinucleotide phosphate | cytosol | - | - | -
AMU | amu + H2O => aru + Phosphate | cytosol | - | - | -
RIBD2_M | armp + Nicotinamide adenine dinucleotide phosphate - reduced + H+ => amu + Nicotinamide adenine dinucleotide phosphate | mitochondrion | - | - | -
BLVRB: flavin reductase | Flavin adenine dinucleotide oxidized + Nicotinamide adenine dinucleotide phosphate - reduced + H+ <=> Flavin adenine dinucleotide reduced + Nicotinamide adenine dinucleotide phosphate | cytosol | - | - | -